thiocyanate
organism not stated, Comparative Toxicogenomics Database, MeSH C031760

Interactions in context:
- [MPST protein results in increased metabolism of [Cyanides co-treated with 3-mercaptopyruvic acid]] which results in increased chemical synthesis of and results in increased abundance of thiocyanate (PMID 20705081)
- [MPST protein results in increased metabolism of Cyanides] which results in increased abundance of thiocyanate (PMID 23929717)
- [[Sulfur results in increased activity of TST protein] promotes the reaction [TST protein binds to and results in increased metabolism of Cyanides]] which results in increased chemical synthesis of thiocyanate (PMID 19891443)
- [TST protein results in increased metabolism of Cyanides] which results in increased abundance of thiocyanate (PMID 23929717)

Effects on cell and tissue processes:
- [TST protein results in increased positive regulation of sulfur metabolic process] which results in increased chemical synthesis of thiocyanate (PMID 21751223)
